Organism: Shewanella frigidimarina (strain NCIMB 400)

Member: Thiazole synthase, gene thiG (Sfri_2197), UniProt Q081M2, EC 2.8.1.10
  [ThiS sulfur-carrier protein]-C-terminal-Gly-aminoethanethioate + 2-iminoacetate + 1-deoxy-D-xylulose 5-phosphate = [ThiS sulfur-carrier protein]-C-terminal Gly-Gly + 2-[(2R,5Z)-2-carboxy-4-methylthiazol-5(2H)-ylidene]ethyl phosphate + 2 H2O + H(+) [RHEA:26297]
  Location: Cytoplasm
  Function: Catalyzes the rearrangement of 1-deoxy-D-xylulose 5-phosphate (DXP) to produce the thiazole phosphate moiety of thiamine. Sulfur is provided by the thiocarboxylate moiety of the carrier protein ThiS. In vitro, sulfur can be provided by H(2)S.
  Evidence for the pathway: by sequence model
Member: tRNA sulfurtransferase, gene thiI (Sfri_2785), UniProt Q07ZD9, EC 2.8.1.4
  [ThiI sulfur-carrier protein]-S-sulfanyl-L-cysteine + a uridine in tRNA + 2 reduced [2Fe-2S]-[ferredoxin] + ATP + H(+) = [ThiI sulfur-carrier protein]-L-cysteine + a 4-thiouridine in tRNA + 2 oxidized [2Fe-2S]-[ferredoxin] + AMP + diphosphate [RHEA:24176]
  [ThiS sulfur-carrier protein]-C-terminal Gly-Gly-AMP + S-sulfanyl-L-cysteinyl-[cysteine desulfurase] + AH2 = [ThiS sulfur-carrier protein]-C-terminal-Gly-aminoethanethioate + L-cysteinyl-[cysteine desulfurase] + A + AMP + 2 H(+) [RHEA:43340]
  Location: Cytoplasm
  Evidence for the pathway: by sequence model

Pathway: thiamine diphosphate biosynthesis (cofactor biosynthesis) in Shewanella frigidimarina (strain NCIMB 400).
